Gonadotropin-Resistant Ovary Syndrome
Organism: Homo sapiens
Source: DisGeNet, disease

Members (6):
- CYP2C19, FMR1, NFE2L2, NR5A1, WT1, XPNPEP2